Organism: Acidovorax sp. (strain JS42)

Sub-pathway: succinate from succinyl-CoA (ligase route)
Step 1 of 1: Succinate--CoA ligase [ADP-forming] subunit beta, gene sucC (Ajs_4047), UniProt A1WD26, EC 6.2.1.5
  succinyl-CoA + ADP + phosphate => succinate + ATP + CoA [RHEA:17661]
  succinyl-CoA + GDP + phosphate => GTP + succinate + CoA [RHEA:22120]
  Cofactors: Mg(2+)
  Function: Succinyl-CoA synthetase functions in the citric acid cycle (TCA), coupling the hydrolysis of succinyl-CoA to the synthesis of either ATP or GTP and thus represents the only step of substrate-level phosphorylation in the TCA. The beta subunit provides nucleotide specificity of the enzyme and binds the substrate succinate, while the binding sites for coenzyme A and phosphate are found in the alpha subunit.
  Evidence for the pathway: by sequence model

Pathway: tricarboxylic acid cycle (carbohydrate metabolism) in Acidovorax sp. (strain JS42).
